Relations of Homo sapiens SLC30A5 in HumanCyc, through Pathway Commons
Pathway Commons derived these pairs by rule from the database's reactions. Any PMIDs belong to those reactions, and may not test the pair.

SLC30A5 controls transport of the chemical zinc(2+) [PMID 11904301, 16158222, 16984975, 21713314, 33485965].